Caption: A. The EcoCyc curcumin degradation pathway in EcoCyc produces two dead end metabolites (circled). B. An isolated EcoCyc reaction (catalysed by E. coli 7-α-hydroxysteroid dehydrogenase) produces the single dead end metabolite, 3α,12α-dihydroxy-7-oxo-5β-cholan-24-oate.
Paper: Dead End Metabolites - Defining the Known Unknowns of the E. coli Metabolic Network . Amanda Mackie, et al. PLoS One. 2013;8(9):e75210. PMC3781023, F2
Pathway figure: Dead End Metabolites - Defining the Known Unknowns of the E. coli Metabolic Network
